Organism: Homo sapiens

Regulation collected from pathway and interaction resources:
1. MYC (Myc proto-oncogene protein) activates [this gene product] [SPIKE; PMID 17093053]
2. Signalling regulators without a cited paper, each activates [this gene product]: PPARA, PPARG, RXRA, RXRB, RXRG [Wang]
3. FOXP3 (Forkhead box protein P3) regulates transcription of [this gene product] [HTRIdb; PMID 20554955]
4. Binding partners, no direction known: BECN1 [SPIKE; PMID 20562859]

Intercellular roles and location: extracellular, intracellular, receptor, transmembrane

Target: SLC27A4
Identifier: Q6P1M0
Protein name: Long-chain fatty acid transport protein 4